A drug

## Properties
Formula: C27H36N4O5S. CH4SO3
Exact mass: 624.2288
Mol weight: 624.77

## Efficacy
Replenisher (somatotoropin), Growth hormone releasing hormone receptor agonist

## Targets
GHRHR
IGF1R (CD221)

## Pathways of the targets
Neuroactive ligand-receptor interaction (hsa04080)

Name of this drug: Ibutamoren mesylate (USAN)
KEGG drug D04491

## Classification
Target-based classification of drugs > G Protein-coupled receptors > Secretin receptor family > Growth hormone-releasing hormone > GHRHR
Target-based classification of drugs > Protein kinases > Receptor tyrosine kinases (RTK) > INSR family > IGF1R (CD221)

## Cross-references
CAS: 159752-10-0
PubChem: 47206339
LigandBox: D04491
